Target: hsa-miR-106a
Organism: Homo sapiens
Identifier: MIMAT0000103

Regulation collected from pathway and interaction resources:
1. MYC (Myc proto-oncogene protein) activates (majority of sources) or inhibits hsa-miR-106a [TransmiR; PMID 17943719, 20878079]
2. MYCN (N-myc proto-oncogene protein) induces transcription of hsa-miR-106a [TransmiR; PMID 17943719, 20080637]
3. E2F1 (Transcription factor E2F1) regulates transcription of hsa-miR-106a [TransmiR; PMID 19034270]
4. EGR1 (Early growth response protein 1) regulates transcription of hsa-miR-106a [TransmiR; PMID 19307576]
5. ESR1 (Estrogen receptor) induces transcription of hsa-miR-106a [TransmiR; PMID 19706389]
6. MAX (Protein max) induces transcription of hsa-miR-106a [TransmiR; PMID 20080637]
7. MITF (Microphthalmia-associated transcription factor) regulates transcription of hsa-miR-106a [TransmiR; PMID 19056895]
8. RUNX1 (Runt-related transcription factor 1) represses transcription of hsa-miR-106a [TransmiR; PMID 17589498]
9. SP1 (Transcription factor Sp1) regulates transcription of hsa-miR-106a [TransmiR; PMID 19307576]
10. TP53 (Cellular tumor antigen p53) induces transcription of hsa-miR-106a [TransmiR; PMID 24256616]